Vcp: innate immunity interactions
Curated in InnateDB. Organism: Mus musculus.

Complex of 3 interactors (physical association). coimmunoprecipitation, macrophage, ascites, PMID 20100830
IL9R interacts with Vcp (physical association). anti tag coimmunoprecipitation, T cell, lymphoid cell line, PMID 11086075
Vcp interacts with Epor (physical association). anti bait coimmunoprecipitation, erythroleukemia cell line, PMID 11086075
Vcp interacts with Nos2 (physical association; Nos2 dna). coimmunoprecipitation, macrophage, bone marrow, PMID 20100830
Vcp interacts with Ppp2ca (physical association). coimmunoprecipitation, macrophage, ascites, PMID 20100830
Zfp322a interacts with Vcp (physical association; Vcp dna). chromatin immunoprecipitation array, embryonic stem cell line, PMID 24550733